Neuroprotective Potential of Ellagic Acid: A Critical Review
Neuroprotective Potential of Ellagic Acid: A Critical Review. Ashutosh Gupta, et al. Adv Nutr. 2021 Jul;12(4):1211-1238. PMC8321875, F4

Neuroprotective effect of EA against 6-OHDA–induced neuropathy and diabetic encephalopathy. 6-OHDA, by the process of auto-oxidation, enhances oxidative stress in brain cells and consequently decreases ATP formation, which in turn leads to free radical production. EA inhibits the overproduction of free radicals and reduces the levels of MDA and hydroxyl radicals as well as DNA damage with an increase in GSH, SOD, and tyrosine hydroxylase concentrations in the brain. EA also upregulates the Nrf2 signaling pathway. In diabetic complications, EA reduces oxidative stress and oxidation of lipid membranes, but increases the cellular antioxidant response (enhances SOD, CAT, and GSH activities). EA also alters signaling pathways associated with diabetes, such as Akt pathways. Akt, protein kinase B; CAT, catalase; EA, ellagic acid, eNOS, endothelial nitric oxide synthase; GSH, reduced glutathione; HO-1, heme oxygenase-1; IRS1, insulin receptor substrate 1; Keap1, Kelch-like ECH-associated protein 1; MDA, malondialdehyde; Nrf2, nuclear factor erythroid 2-related factor 2; PDK1, 3-phosphoinositide-dependent kinase 1; PI3K, phosphatidylinositol-3 kinase; PIP2, phosphatidylinositol 4,5-bisphosphate; PKC, protein kinase C; PTEN, phosphatase and tensin homolog; SOD, superoxide dismutase; STZ, streptozotocin; 6-OHDA, 6-hydroxydopamine.

Automatic matches of the figure's words to Homo sapiens gene names (unchecked): KEAP1, IRS1, PTEN, PDK1
